Left side:
- N-hexadecanoyl-(4R)-hydroxysphinganine [N-hexadecanoylphytosphingosine]: CHEBI:65107; formula C34H69NO4, charge 0; SMILES CCCCCCCCCCCCCCCC(=O)N[C@@H](CO)[C@H](O)[C@H](O)CCCCCCCCCCCCCC
- a 1,2-diacyl-sn-glycero-3-phosphoethanolamine [1,2-diacyl-sn-glycero-3-phosphoethanolamine zwitterion]: CHEBI:64612; formula C7H12NO8PR2, charge 0; SMILES [1*]C(=O)OC[C@H](COP(=O)([O-])OCC[NH3+])OC([2*])=O
Right side:
- N-hexadecanoyl-(4R)-hydroxysphinganine-1-phosphoethanolamine [N-hexadecanoylphytosphingosine-1-phosphoethanolamine zwitterion]: CHEBI:78656; formula C36H75N2O7P, charge 0; SMILES CCCCCCCCCCCCCCCC(=O)N[C@@H](COP(=O)([O-])OCC[NH3+])[C@H](O)[C@H](O)CCCCCCCCCCCCCC
- a 1,2-diacyl-sn-glycerol [1,2-diacyl-sn-glycerol]: CHEBI:17815; formula C5H6O5R2, charge 0; SMILES [1*]C(=O)OC[C@H](CO)OC([2*])=O
Reaction SMILES (left to right): CCCCCCCCCCCCCCCC(=O)N[C@@H](CO)[C@H](O)[C@H](O)CCCCCCCCCCCCCC.[1*]C(=O)OC[C@H](COP(=O)([O-])OCC[NH3+])OC([2*])=O>>CCCCCCCCCCCCCCCC(=O)N[C@@H](COP(=O)([O-])OCC[NH3+])[C@H](O)[C@H](O)CCCCCCCCCCCCCC.[1*]C(=O)OC[C@H](CO)OC([2*])=O
Status: approved, chemically balanced.

Enzymes curated in Swiss-Prot (7 proteins, 5 organisms):
- Drosophila melanogaster (Fruit fly): SMSr, Ceramide phosphoethanolamine synthase (Q9VS60; physiological direction left-to-right; experimental; PMID:19506037)
- Homo sapiens (Human): SGMS2, Phosphatidylcholine:ceramide cholinephosphotransferase 2 (Q8NHU3; physiological direction left-to-right; experimental; PMID:19454763); SAMD8, Sphingomyelin synthase-related protein 1 (Q96LT4; physiological direction left-to-right; experimental; PMID:19506037)
- Macaca fascicularis (Crab-eating macaque) (Cynomolgus monkey): SGMS2, Phosphatidylcholine:ceramide cholinephosphotransferase 2 (Q4R763; physiological direction left-to-right; by similarity)
- Mus musculus (Mouse): Sgms2, Phosphatidylcholine:ceramide cholinephosphotransferase 2 (Q9D4B1; physiological direction left-to-right; by similarity); Samd8, Sphingomyelin synthase-related protein 1 (Q9DA37; physiological direction left-to-right; by similarity)
- Rattus norvegicus (Rat): Sgms2, Phosphatidylcholine:ceramide cholinephosphotransferase 2 (Q4JM44; physiological direction left-to-right; by similarity)

Literature: PMID:19454763

These participants make up RHEA:42144: N-hexadecanoyl-(4R)-hydroxysphinganine + a 1,2-diacyl-sn-glycero-3-phosphoethanolamine = N-hexadecanoyl-(4R)-hydroxysphinganine-1-phosphoethanolamine + a 1,2-diacyl-sn-glycerol
Specific form of: an N-acyl-(4R)-4-hydroxysphinganine + a 1,2-diacyl-sn-glycero-3-phosphoethanolamine = an N-acyl-(4R)-4-hydroxysphinganine-1-phosphoethanolamine + a 1,2-diacyl-sn-glycerol (RHEA:42148)
